MNXR147999: S-Adenosyl-L-methionine:nocardicin-E 3-amino-3-carboxypropyltransferase

Reaction: S-methyl-5'-thioadenosine (MNXM1101977) + 3 H(+) (MNXM1) + isonocardicin A (MNXM732872) = S-adenosyl-L-methionine (MNXM1363767) + nocardicin F (MNXM736793)
Mass and charge balanced.
EC numbers: 2.5.1.38 (isonocardicin synthase)

The same reaction in each source database:
- ModelSEED rxn06304 (S-Adenosyl-L-methionine:nocardicin-E 3-amino-3-carboxypropyltransferase; 3-amino-3-carboxypropyltransferase; R03072; S-Adenosyl-L-methionine:nocardicin-E; S-adenosyl-L-methionine:nocardicin-E 3-amino-3-carboxypropyltransferase; isonocardicin synthase; nocardicin aminocarboxypropyltransferase): S-Adenosyl-L-methionine + Nocardicin E = H+ + 5-Methylthioadenosine + Isonocardicin A
